Reaction: L-cysteinyl group (MNXM105991) + L-methionine (MNXM738804) = an N-terminal-L-methionyl-L-cysteinyl-[protein] (MNXM167049) + H2O (WATER)
Not balanced or not checked.
Compounds:
- L-cysteinyl group (MNXM105991; chebi:32447), C3H6NOS*, charge 0, SMILES [*]C(=O)[C@@H](N)CS
- L-methionine (MNXM738804; chebi:57844), C5H11NO2S, charge 0, SMILES CSCC[C@H]([NH3+])C(=O)[O-]
- an N-terminal-L-methionyl-L-cysteinyl-[protein] (MNXM167049; metacycM:L-methionyl-L-cysteinyl-Protein), C8H16N2O2S2*, charge 1, SMILES [*]C(=O)[C@H](CS)NC(=O)[C@@H]([NH3+])CCSC
- H2O (WATER; mnx:WATER), H2O, charge 0, SMILES [H]O[H]

The same reaction in each source database:
- MetaCyc: an N-terminal-L-methionyl-L-cysteinyl-[protein] + H2O => an N-terminal L-cysteinyl-[protein] + L-methionine
- ModelSEED: H2O + L-methionyl-L-cysteinyl-Protein = L-Methionine + N-terminal-L-cysteine

Names: methionyl aminopeptidase
EC numbers: 3.4.11.18 (methionyl aminopeptidase)
Source identifiers: MetaCyc RXN-17874, ModelSEED rxn45905
MetaNetX MNXR121226
